TLE1 (transducin-like enhancer of split 1 (E(sp1) homolog, Drosophila))
Signalling relations curated in SPIKE. Organism: Homo sapiens.

- Interacts with: BTBD2 (IP) [PMID 16169070]; RELA (IP) [PMID 16189514]; PSMD11 (IP) [PMID 16169070]; SNRPG (IP) [PMID 16169070]; SIX1 (IP) [PMID 16189514]; RPA2 (IP) [PMID 16169070]; HIPK2 [PMID 15896780]; TMSB4X (Y2H) [PMID 17145710]; CRCT1 (IP) [PMID 16169070]; POLE2 (IP) [PMID 16169070]; DAZAP2 (IP) [PMID 16169070, 16713569]; PCDHA4 (IP) [PMID 16169070]; TLE2 (IP) [PMID 16189514]; PEX2 (IP) [PMID 16169070]; PFN1 (IP) [PMID 16169070]; CDK1 (IP) [PMID 16189514]; GSTM4 (IP) [PMID 16169070]; SIX3 [PMID 12441302]; HMGB1 (IP) [PMID 16189514]; CUL4B (Y2H) [PMID 17145710]; ATN1 (IP) [PMID 16169070, 16713569]; RUNX1 (Y2H) [PMID 17145710]; HSPE1 (IP) [PMID 16169070]; PAFAH1B3 (IP) [PMID 16169070]; RNF10 (IP) [PMID 16169070]
- Interacts with: HHEX [PMID 15187083]; VHL (Y2H) [PMID 17145710]; CELF3 (IP) [PMID 16169070, 16713569]; SIX6 [PMID 12441302]; TK1 (IP) [PMID 16169070]; CCL18 (IP) [PMID 16169070]; ERH (IP) [PMID 16169070]; DLEU1 (IP) [PMID 16169070]; LEF1 (Y2H) [PMID 17145710]; ARL4D (IP) [PMID 16169070]; PRDM1 (IP) [PMID 16713569]; FXYD6 (IP) [PMID 16169070]; HLA-DQA1 (IP) [PMID 16169070]; CDKN2C (IP) [PMID 16169070]; ZFP64 (IP) [PMID 16169070]; TLX1 [PMID 19250647]; FOXA2 [PMID 10748198]; RUNX3 (Y2H) [PMID 17145710]; MPHOSPH6 (IP) [PMID 16169070]; EIF2S2 (IP) [PMID 16169070]; SERPINB9 (IP) [PMID 16169070]; SAT1 (IP) [PMID 16169070]; ARL3 (IP) [PMID 16169070]; POLB (IP) [PMID 16169070]; TLE5 (Y2H) [PMID 17145710, 17353931]
- Interacts with: FUBP1 (IP) [PMID 16169070]